# Guanine nucleotide binding protein-like 1 (gene GNL1, UniProt B0V0L1, HMDBP11456, locus 6p21.3)

Organism: Homo sapiens

## Associated metabolites
Guanosine triphosphate; Guanosine diphosphate; Guanosine monophosphate